Ethylene biosynthesis via S-adenosyl-L-methionine in Cucumis melo (Muskmelon)

Class: Alkene biosynthesis

Sub-pathway: ethylene from S-adenosyl-L-methionine
Step 2 of 2: 1-aminocyclopropane-1-carboxylate oxidase 1, gene ACO1, UniProt Q04644, EC 1.14.17.4
  1-aminocyclopropane-1-carboxylate + L-ascorbate + O2 = ethene + L-dehydroascorbate + hydrogen cyanide + CO2 + 2 H2O [RHEA:23640]
  Cofactors: Fe cation
Step 2 of 2: 1-aminocyclopropane-1-carboxylate oxidase 3, gene ACO3, UniProt P54847, EC 1.14.17.4
  1-aminocyclopropane-1-carboxylate + L-ascorbate + O2 = ethene + L-dehydroascorbate + hydrogen cyanide + CO2 + 2 H2O [RHEA:23640]
  Cofactors: Fe cation
